phenol 2-monooxygenase (NADH)
EC 1.14.13.244
Class: Oxidoreductases > Acting on paired donors, with incorporation or reduction of molecular oxygen > With NADH or NADPH as one donor, and incorporation of one atom of oxygen into the other donor
Systematic name: phenol,NADH:oxygen oxidoreductase (2-hydroxylating)
Also called: dmpLMNOP (gene names)

Reaction:
  phenol + NADH + H+ + O2 = catechol + NAD+ + H2O

Reactions in KEGG:
  Benzene + Oxygen + NADH + H+ <=> Phenol + NAD+ + H2O (R10042)
  Phenol + Oxygen + NADH + H+ <=> Catechol + NAD+ + H2O (R10043)

Substrates:
  phenol; NADH; H+; O2

Products:
  catechol; NAD+; H2O

Pathways:
  Chlorocyclohexane and chlorobenzene degradation (map00361)
  Benzoate degradation (map00362)
  Metabolic pathways (map01100)
  Microbial metabolism in diverse environments (map01120)

Comment:
  The enzyme, characterized from the bacteria Pseudomonas sp. CF600 and Acinetobacter radioresistens, consists of a multisubunit oxygenease component that contains the active site and a dinuclear iron center, a reductase component that contains FAD and one iron-sulfur cluster, and a regulatory component. The reductase component is responsible for transferring electrons from NADH to the dinuclear iron center.

Orthologs:
  phenol/toluene 2-monooxygenase (NADH) P4/A4 (dmpO, poxE, K16245)
  phenol/toluene 2-monooxygenase (NADH) P3/A3 (dmpN, poxD, K16242)
  phenol/toluene 2-monooxygenase (NADH) P5/A5 (dmpP, poxF, K16246)
  phenol/toluene 2-monooxygenase (NADH) P2/A2 (dmpM, poxC, K16244)
  phenol/toluene 2-monooxygenase (NADH) P1/A1 (dmpL, poxB, K16243)

History:
  EC 1.14.13.244 created 2019

References:
  Nordlund I et al. Complete nucleotide sequence and polypeptide analysis of multicomponent phenol hydroxylase from Pseudomonas sp. strain CF600. J Bacteriol 172:6826-33 (1990) PMID:2254258
  Powlowski J and Shingler V. In vitro analysis of polypeptide requirements of multicomponent phenol hydroxylase from Pseudomonas sp. strain CF600. J Bacteriol 172:6834-40 (1990) PMID:2254259
  Powlowski J et al. On the role of DmpK, an auxiliary protein associated with multicomponent phenol hydroxylase from Pseudomonas sp. strain CF600. J Biol Chem 272:945-51 (1997) PMID:8995386
  Qian H et al. Solution structure of phenol hydroxylase protein component P2 determined by NMR spectroscopy. Biochemistry 36:495-504 (1997) PMID:9012665
  Cadieux E et al. Biochemical, Mossbauer, and EPR studies of the diiron cluster of phenol hydroxylase from Pseudomonas sp. strain CF 600. Biochemistry 41:10680-91 (2002) PMID:12186554
